Caption: Schematic representation of the signaling pathway of AngII-induced aldosterone production mediated by βarr1. For details, see main text. PIP2, Phosphatidylinositol 4′,5′-bisphosphate; IP3, Inositol 1′,4′,5′- trisphosphate; pERK, phospho-ERK.
Paper: An adrenal β-arrestin 1-mediated signaling pathway underlies angiotensin II-induced aldosterone production in vitro and in vivo. Anastasios Lymperopoulos, et al. Proc Natl Acad Sci U S A. 2009 Apr 7;106(14):5825-5830. PMC2666999, Fig. 5
Pathway figure: The signaling pathway of AngII-induced aldosterone production mediated by Barr1
